TRIM8 (tripartite motif containing 8)
Signalling relations curated in SPIKE. Organism: Homo sapiens.

- Upstream: MYC inhibits (-) TRIM8 by transcription regulation. MYC putative target genes [Zeller 2006, PMID 17093053]
- Downstream: TRIM8 inhibits (-) SOCS1 by physical interaction [Toniato 2002, PMID 12163497]
- Interacts with: UBE2D4 (Y2H) [PMID 19549727]; UBE2D1 (Y2H) [PMID 19549727]; UBE2D2 (Y2H) [PMID 19549727]; UBE2D3 (Y2H) [PMID 19549727]; UBE2V1 (Y2H) [PMID 19549727]; UBE2L6 (Y2H) [PMID 19549727]